Type: phenotype
Organism: Homo sapiens

Curated causal relations that act on it:
1. ANKS1B (Ankyrin repeat and sterile alpha motif domain-containing protein 1B) up-regulates [this phenotype] (indirect).
  Evidence (PMID 26356309; Homo sapiens, neuron): AIDA-1 is highly enriched in postsynaptic density (PSD) fractions and is considered a major component of the PSD complex.
2. DLG4 (MAGUK scaffold protein DLG4) up-regulates [this phenotype] (indirect).
  Evidence (PMID 17243894; Homo sapiens): PSD-95 (the best-studied scaffold protein of the PSD, which binds to NR2 subunits of NMDA receptors) was found to be highly abundant in the adult forebrain PSD
3. PKA (protein family: PRKACA, PRKACG, PRKACB) up-regulates [this phenotype] (indirect).
  Evidence (PMID 23125836; Homo sapiens, neuron, anterior cingulate cortex): PKA is activated by Group I mGluRs in ACC neurons. The cAMP signaling pathway contributes to the activity-dependent synaptic plasticity in the anterior cingulate cortex
4. SHANK1 (SH3 and multiple ankyrin repeat domains protein 1) up-regulates [this phenotype] (indirect).
  Evidence (PMID 28179641; Homo sapiens, neuron): SHANK proteins are 'master' scaffolding proteins that tether and organize intermediate scaffolding proteins. They are located at excitatory synapses, where they are crucial for proper synaptic development and function.
5. SHANK2 (SH3 and multiple ankyrin repeat domains protein 2) up-regulates [this phenotype] (indirect).
  Evidence (PMID 28179641; Homo sapiens, neuron): SHANK proteins are 'master' scaffolding proteins that tether and organize intermediate scaffolding proteins. They are located at excitatory synapses, where they are crucial for proper synaptic development and function.
6. SHANK3 (SH3 and multiple ankyrin repeat domains protein 3) up-regulates [this phenotype] (indirect).
  Evidence (PMID 28179641; Homo sapiens, neuron): SHANK proteins are 'master' scaffolding proteins that tether and organize intermediate scaffolding proteins. They are located at excitatory synapses, where they are crucial for proper synaptic development and function.

Regulated entity: Postsynaptic density assembly
Identifier: SIGNOR-PH163